Curated chemical-gene interactions, Comparative Toxicogenomics Database
Organism: Rattus norvegicus

Effects on cell and tissue processes:
- the compound inhibits the reaction [Glutamic Acid results in increased cell death], in PC12 Cells (PMID 25551766)

Compound: glycycoumarin (MeSH C515155)
